Regulon: OhcR regulon
Species: Desulfovibrio vulgaris Hildenborough
Database: RegPrecise 3
Biological process: Energy metabolism
Regulator family: Fis
Regulator locus tag: DVU3142
Regulog: OhcR - Desulfovibrionales
Regulator type: Transcription factor
Size: 3 genes in 1 operons
Method: comparative genomics reconstruction; positions are relative to the first gene's start codon

Regulated operons:
Operon DVU3143-DVU3144-ohcC
  Sites: CCAGATGATGCATCGATTGA at -210 (score 4.4); CATCATGATGCGTCATGTGC at -186 (score 4.9)
  DVU3143: iron-sulfur cluster-binding protein
  DVU3144: cytochrome c family protein
  ohcC (DVU3145): Cytochrome B561
